Relations of Homo sapiens CYSTM1 in Comparative Toxicogenomics Database, through Pathway Commons
Gene-to-gene relations here were derived automatically, often by joining two papers through a shared chemical. They need not mean that one gene acts on the other.

CYSTM1 has its expression controlled by INS [PMID 28628672]; NAT10 [PMID 35877022]; TGFB1 [PMID 30165855].
CYSTM1 has its state changed by AQP7 [PMID 11972053, 32406909]; AQP9 [PMID 11972053, 19341753, 32406909]; AS3MT [PMID 28537708, 32406909]; CTSL [PMID 23968587, 32406909]; GSTO1 [PMID 16930657, 32406909]; PNP [PMID 12928150, 19248796, 32406909]; SLCO1B1 [PMID 16479312, 32406909].
CYSTM1 is affected by 17beta-estradiol [PMID 22217510, 30165855]; 2,3,7,8-tetrachlorodibenzodioxine [PMID 20106945, 21632981, 33387578]; 3-isobutyl-1-methyl-7H-xanthine [PMID 28628672]; 4,4'-sulfonyldiphenol [PMID 28628672]; 5-aza-2'-deoxycytidine [PMID 23300844]; CGP 52608 [PMID 28238834]; Copper [PMID 20971185]; Lactic Acid [PMID 30851411]; N-methyl-4-phenylpyridinium [PMID 24810058]; all-trans-retinoic acid [PMID 33167477]; arsenite(3-) [PMID 32406909]; atrazine [PMID 22378314]; benzo[a]pyrene [PMID 20106945, 22316170, 26001963, 27901495]; bisphenol A [PMID 31601247]; bisphenol F [PMID 28628672]; calcitriol [PMID 21592394]; cisplatin [PMID 23300844]; copper(II) sulfate [PMID 19549813]; cyclosporin A [PMID 25562108]; dexamethasone [PMID 28628672]; diallyl trisulfide [PMID 34995734]; diazinon [PMID 22964155]; diethylstilbestrol [PMID 36621641]; diuron [PMID 35967413]; entinostat [PMID 27188386].
CYSTM1 is affected by fulvestrant [PMID 31601247]; indometacin [PMID 28628672]; methylmercury chloride [PMID 23179753, 27188386]; norethisterone acetate [PMID 22217510]; perfluorooctanoic acid [PMID 26879310]; temozolomide [PMID 31758290]; testosterone [PMID 21592394]; valproic acid [PMID 19101580, 23179753, 25979313, 27188386].
CYSTM1 is in a complex with G3BP1; RORA.